# References for The Synthetic Transmembrane Ion Shuttling/Fishing (TISF) Family (TC 2.B.48)

Ye, R., C. Ren, J. Shen, N. Li, F. Chen, A. Roy, and H. Zeng. (2019). Molecular Ion Fishers as Highly Active and Exceptionally Selective K Transporters. J. Am. Chem. Soc. 141: 9788-9792.